Reaction: NADH (MNXM10) + H(+) (MNXM1) + 1-methylnaphthalene (MNXM6617) + O2 (MNXM735438) = (1-naphthyl)methanol (MNXM6494) + NAD(+) (MNXM8) + H2O (WATER)
Mass and charge balanced.
Compounds:
- NADH (MNXM10; chebi:57945), C21H27N7O14P2, charge -2, SMILES NC(=O)C1=CN([C@@H]2O[C@H](COP(=O)([O-])OP(=O)([O-])OC[C@H]3O[C@@H](N4C=NC5=C4N=CN=C5N)[C@H](O)[C@@H]3O)[C@@H](O)[C@H]2O)C=CC1
- H(+) (MNXM1; mnx:PROTON), H, charge 1, SMILES [H+]
- 1-methylnaphthalene (MNXM6617; chebi:50717), C11H10, charge 0, SMILES CC1=CC=CC2=CC=CC=C12
- O2 (MNXM735438; chebi:15379), O2, charge 0, SMILES O=O
- (1-naphthyl)methanol (MNXM6494; chebi:38137), C11H10O, charge 0, SMILES OCC1=CC=CC2=CC=CC=C21
- NAD(+) (MNXM8; chebi:57540), C21H26N7O14P2, charge -1, SMILES NC(=O)C1=CC=C[N+]([C@@H]2O[C@H](COP(=O)([O-])OP(=O)([O-])OC[C@H]3O[C@@H](N4C=NC5=C4N=CN=C5N)[C@H](O)[C@@H]3O)[C@@H](O)[C@H]2O)=C1
- H2O (WATER; mnx:WATER), H2O, charge 0, SMILES [H]O[H]

The same reaction in each source database:
- KEGG: 1-Methylnaphthalene + Oxygen + NADH + H+ <=> 1-Hydroxymethylnaphthalene + NAD+ + H2O
- ModelSEED: NADH + O2 + H+ + 1-Methylnaphthalene = H2O + NAD + 1-Naphthalenemethanol

Names: R06916
EC numbers: 1.14.13.-
Source identifiers: KEGG R06916, ModelSEED rxn04725
MetaNetX MNXR110641
